(11S,12R)-epoxy-(5Z,8Z,14Z)-eicosatrienoate (cpd37329) in ModelSEED biochemistry

formula C20H31O3, charge -1; SMILES CCCCC/C=C\C[C@H]1O[C@H]1C/C=C\C/C=C\CCCC(=O)[O-]; InChIKey DXOYQVHGIODESM-LZXKBWHHSA-M

Synonyms: (11S,12R)-EpETrE(1-); (11S,12R)-epoxy-(5Z,8Z,14Z)-icosatrienoate; (5Z,8Z)-10-{(2S,3R)-3-[(2Z)-oct-2-en-1-yl]oxiran-2-yl}deca-5,8-dienoate; 11(S),12(R)-EET(1-)

ChEBI 131969

Formed in:
- O2 + Arachidonate + reduced [NADPH--hemoprotein reductase] <=> H2O + H+ + (11S,12R)-epoxy-(5Z,8Z,14Z)-eicosatrienoate + oxidized [NADPH--hemoprotein reductase] (rxn52852)
Consumed in:
- H2O + (11S,12R)-epoxy-(5Z,8Z,14Z)-eicosatrienoate <=> (11R,12R)-dihydroxy-(5Z,8Z,14Z)-eicosatrienoate (rxn53611)
- H2O + (11S,12R)-epoxy-(5Z,8Z,14Z)-eicosatrienoate <=> (11S,12S)-dihydroxy-(5Z,8Z,14Z)-eicosatrienoate (rxn53612)